Citrate cycle (TCA cycle) in Escherichia coli
Subsystem of Kim2021 - Development of a Genome-Scale Metabolic Model and Phenome Analysis of the Probiotic Escherichia coli Strain Nissle 1917 (BioModels BIOMD0000001062), a genome-scale metabolic model of Escherichia coli. It holds 8 reactions and 12 genes.
The model assigns no subsystems; reactions are grouped by the KEGG pathway of their KEGG reaction, so a group may be only a fragment of its pathway.

reaction | equation | compartment | EC | gene rule | PMID
Fumarase | Fumarate + H2O <=> L-Malate | cytosol | 4.2.1.2 | fumA or fumB or fumC | -
Malate dehydrogenase | L-Malate + NAD+ <=> H+ + NADH + Oxaloacetate | cytosol | 1.1.1.37, 1.1.1.299 | mdh | -
Citrate synthase | Acetyl-CoA + Oxaloacetate + H2O => Citrate + CoA + H+ | cytosol | 2.3.3.16, 2.3.3.1, 2.3.3.3 | gltA | -
Aconitase (half-reaction A, Citrate hydro-lyase) | Citrate <=> Cis-Aconitate + H2O | cytosol | 4.2.1.3 | acnB or acnA | -
Aconitase (half-reaction B, Isocitrate hydro-lyase) | Cis-Aconitate + H2O <=> Isocitrate | cytosol | 4.2.1.3 | acnB or acnA | -
Phosphoenolpyruvate carboxykinase | ATP + Oxaloacetate => Phosphoenolpyruvate + ADP + CO2 | cytosol | 4.1.1.49 | pck | -
Succinyl-CoA synthetase (ADP-forming) | ATP + CoA + Succinate <=> ADP + Phosphate + Succinyl-CoA | cytosol | 6.2.1.5 | sucD and sucC | -
Succinyl-CoA synthetase (ADP-forming) (anaerobe) | ATP + CoA + Succinate <=> ADP + Phosphate + Succinyl-CoA | cytosol | 6.2.1.5 | ECOLIN_RS23440 and ECOLIN_RS23445 | -

Genes: gltA, pck, mdh, fumA, fumB, fumC, sucD, sucC, acnB, acnA, ECOLIN_RS23440, ECOLIN_RS23445